vinyl fluoride
Homo sapiens, Comparative Toxicogenomics Database, MeSH C016829

Vinyl fluoride analog results in decreased activity of protein:
- SRD5A1, SRD5A2 (PMID 8689240)

Interactions in context:
- [Fomepizole results in decreased activity of CYP2E1 protein] which results in decreased metabolism of vinyl fluoride (PMID 9073601)
